TLS pathways for replication through UV lesions
A novel role of DNA polymerase λ in translesion synthesis in conjunction with DNA polymerase ζ. Jung-Hoon Yoon, et al. Life Sci Alliance. 2021 Apr;4(4):e202000900. PMC7898466, F1

(A) TLS pathways for replication through cyclobutane pyrimidine dimers (CPDs). Polη replicates through CPDs in an error-free manner. Polθ functions in inserting nts opposite the 3′T or 3′C of a CPD in the error-prone TLS pathways dependent upon Polκ or Polζ for extension of synthesis. As a scaffolding component, Rev1 functions together with Polη or Polκ, and Polλ functions together with Polζ. (B) TLS pathways for replication through (6-4)PPs. Polθ extends synthesis from the nts inserted by Polη or Polι opposite the 3′T or 3′C of the (6-4) photoproduct and these pathways promote error-prone TLS. After nt insertion opposite the (6-4) lesion by Polλ, Polζ would extend synthesis from the nt inserted by Polλ. The Polλ/Polζ pathway conducts error-free TLS through (6-4) PPs. The thickness of the arrows depicts the relative contribution of TLS Pols to lesion bypass.

Possible Homo sapiens genes, matched automatically to the figure's text: POLN, POLE, POLI, POLK, POLG, REV1
